GCSAM (Homo sapiens): relations recorded in PhosphoSitePlus

GCSAM has its phosphorylation controlled by LYN [PMID 17489982, 17823310, 20090780, 21394647, 21552520, 31362927]; SYK [PMID 17489982, 17823310, 20090780, 21394647, 21552520, 31362927].